EC 3.1.1.94: versiconal hemiacetal acetate esterase (BRENDA)
BRENDA pathways: aflatoxin biosynthesis
MetaCyc pathways: versicolorin B biosynthesis

Chang, P.; Yabe, K.; Yu, J. The Aspergillus parasiticus estA-encoded esterase converts versiconal hemiacetal acetate to versiconal and versiconol acetate to versiconol in aflatoxin biosynthesis (2004), Appl. Environ. Microbiol., 70, 3593-3599.
Organisms: Aspergillus parasiticus, Aspergillus parasiticus SRRC2043
Protein: estA2 (Q8J126) (estA2) [Aspergillus parasiticus, Aspergillus parasiticus SRRC2043]
Substrates and products: versiconal hemiacetal acetate + H2O -> versiconal + acetate [Aspergillus parasiticus, Aspergillus parasiticus SRRC2043]; versiconol acetate + H2O -> versiconol + acetate [Aspergillus parasiticus, Aspergillus parasiticus SRRC2043]
Inhibitors (-): dichlorvos (i.e. dimethyl 2,2-dichlorovinylphosphate, addition to the transformation recipient strain results in the accumulation of only versiconal hemiacetal acetate and versiconol acetate) [Aspergillus parasiticus]
Function: physiological function (estA-deleted mutant strains are pigmented and accumulate mainly versiconal hemiacetal acetate and versicolorin A. The levels of the esterase activities catalyzing the conversion of versiconal hemiacetal acetate to versiconal in the cell extracts of two estA-deleted mutants are decreased to approximately 10%) [Aspergillus parasiticus]
Names used: estA2 [Aspergillus parasiticus]

Kusumoto, K.; Hsieh, D. Purification and characterization of the esterases involved in aflatoxin biosynthesis in Aspergillus parasiticus (1996), Can. J. Microbiol., 42, 804-810.
Organisms: Aspergillus parasiticus, Aspergillus parasiticus ATCC 15517
Substrates and products: versiconal hemiacetal acetate + H2O -> versiconal + acetate [Aspergillus parasiticus, Aspergillus parasiticus ATCC 15517]
Activators (+): specific activity of the enzymes increases 2.5-fold during incubation of mycelia through 40-55 h [Aspergillus parasiticus]
Stability: EDTA and dithiothreitol at 1 mM increase enzyme stability [Aspergillus parasiticus]
Purification: partial [Aspergillus parasiticus]

Anderson, J.; Green, L. Timing of appearance of versiconal hemiacetal acetate esterase and versiconal cyclase activity in cultures of Aspergillus parasiticus (1994), Mycopathologia, 126, 169-172.
Organisms: Aspergillus parasiticus
Function: physiological function (versiconal hemiacetate esterase activity but not versiconal cyclase activity is present in extracts from cells grown in a nonaflatoxin-producing medium. Versiconal hemiacetate esterase activity is present in extracts from mycelia grown in aflatoxin-producing medium harvested after one to six days of incubation)
Names used: VHA esterase